A compound

## Properties
  Formula: C17H22N2O10S2
  Exact mass: 478.0716
  Mol weight: 478.50

## Classification
  Phytochemical compounds > Amino acid related compounds > Glucosinolates > Glucosinolates derived from tryptophan
  Glycosides > S-glycosides

The compound described above: Neoglucobrassicin
KEGG compound C08424
Also called: 1-Methoxy-3-indolylmethyl glucosinolate

## Cross-references
  CAS: 5187-84-8
  PubChem: 10619
  ChEBI: 27506 64965
  KNApSAcK: C00000126
  J-GLOBAL: J390.324I
